AIFM3 (Homo sapiens): relations recorded in Comparative Toxicogenomics Database
Pathway Commons computed the links between genes from records about chemicals. Many just mean that two genes share a chemical or a treatment in the cited papers.

AIFM3 has its expression controlled by NOG [PMID 27188386].
AIFM3 is affected by 1-Hydroxypyrene [PMID 21854004]; N(alpha)-methyl-L-tryptophan [PMID 31054353]; aristolochic acid A [PMID 33212167]; benzo[a]pyrene [PMID 27901495, 30157460]; birabresib [PMID 35486664]; buprofezin [PMID 36287832]; butanal [PMID 26079696]; copper(II) sulfate [PMID 19549813]; cyclosporin A [PMID 25562108]; diazinon [PMID 22964155]; dorsomorphin [PMID 27188386]; ethylparaben [PMID 37690743]; methylmercury chloride [PMID 23103053, 28001369]; ozone [PMID 35430440]; pentanal [PMID 26079696]; pinostrobin [PMID 37777166]; trichostatin A [PMID 15901671, 24935251]; urethane [PMID 28818685]; valproic acid [PMID 15901671, 23179753, 26272509, 27188386, 29154799].